O-(Chloroacetylcarbamoyl)fumagillol
Mus musculus, Comparative Toxicogenomics Database, MeSH D000077609

Effects on cell and tissue processes:
- O-(Chloroacetylcarbamoyl)fumagillol results in decreased angiogenesis, in Cell Line, Tumor (PMID 10757446)
